MNXR149158: 4-hydroxycinnamoyl-CoA:anthocyanidin 3,5-di-O-beta-D-glucoside 5-O-glucoside-6'''-O-4-hydroxycinnamoyltransferase

Reaction: (E)-4-coumaroyl-CoA (MNXM1363816) + H(+) (MNXM1) + an anthocyanidin 3,5-di-O-beta-D-glucoside (MNXM739552) = CoA (MNXM727276) + Anthocyanidin 3-glucoside-5-hydroxycinnamoylglucoside (MNXM739554)
Mass and charge balanced.
Compounds:
- (E)-4-coumaroyl-CoA (MNXM1363816; chebi:85008), C30H38N7O18P3S, charge -4, SMILES CC(C)(COP(=O)([O-])OP(=O)([O-])OC[C@H]1O[C@@H](N2C=NC3=C2N=CN=C3N)[C@H](O)[C@@H]1OP(=O)([O-])[O-])[C@@H](O)C(=O)NCCC(=O)NCCSC(=O)/C=C/C1=CC=C(O)C=C1
- H(+) (MNXM1; mnx:PROTON), H, charge 1, SMILES [H+]
- an anthocyanidin 3,5-di-O-beta-D-glucoside (MNXM739552; chebi:57503), C27H28O15*2, charge 0, SMILES [*]C1=CC(C2=[O+]C3=C(C=C2O[C@@H]2O[C@H](CO)[C@@H](O)[C@H](O)[C@H]2O)C(O[C@@H]2O[C@H](CO)[C@@H](O)[C@H](O)[C@H]2O)=CC([O-])=C3)=CC([*])=C1O
- CoA (MNXM727276; chebi:57287), C21H32N7O16P3S, charge -4, SMILES CC(C)(COP(=O)([O-])OP(=O)([O-])OC[C@H]1O[C@@H](N2C=NC3=C2N=CN=C3N)[C@H](O)[C@@H]1OP(=O)([O-])[O-])[C@@H](O)C(=O)NCCC(=O)NCCS
- Anthocyanidin 3-glucoside-5-hydroxycinnamoylglucoside (MNXM739554; keggC:C06363), C36H35O17*2, charge 1, SMILES [*]C1=CC(C2=[O+]C3=CC(O)=CC(O[C@@H]4O[C@H](COC(=O)/C=C/C5=CC=C(O)C=C5)[C@@H](O)[C@H](O)[C@H]4O)=C3C=C2O[C@@H]2O[C@H](CO)[C@@H](O)[C@H](O)[C@H]2O)=CC([*])=C1O
EC numbers: 2.3.1.153 (anthocyanin 5-(6'''-hydroxycinnamoyltransferase))

The same reaction in each source database:
- KEGG R05163 (4-hydroxycinnamoyl-CoA:anthocyanidin 3,5-di-O-beta-D-glucoside 5-O-glucoside-6'''-O-4-hydroxycinnamoyltransferase): p-Coumaroyl-CoA + Anthocyanidin-3,5-diglucoside <=> CoA + Anthocyanidin 3-glucoside-5-hydroxycinnamoylglucoside
